Pathway figure: Inflammation during SARS-CoV-2 infection.SARS-CoV-2 invade host cells with angiotensin-converting enzyme2 (ACE2) receptors present on the cell surface membrane
Paper: Glycogen synthase kinase-3: A putative target to combat severe acute respiratory syndrome coronavirus 2 (SARS-CoV-2) pandemic. Anil Kumar Rana, et al. Cytokine Growth Factor Rev. 2021 Apr;58:92-101. PMC7446622, F1
Possible Homo sapiens genes, matched automatically to the figure's text: NLRP3, TLR4, MYD88
Possible Mus musculus genes, matched automatically to the figure's text: Nlrp3, Tlr4, Myd88

Caption: Mechanism of inflammation during SARS-CoV-2 infection.SARS-CoV-2 invade host cells with angiotensin-converting enzyme2 (ACE2) receptors present on the cell surface membrane. Virus nucleocapsid (N) protein hijack the host interferon type-1 signalling for the successful replication, transcription, and new viral progeny. Infected host cells undergo pyroptosis and release numerous proinflammatory cytokines (IL-6, IL-2, and TNFα) DAMPs and PAMPs. These free contents recognized by the neighboring cells and proceed with the same process of pyroptosis by using the NLRP3 receptor and also trigger the proinflammatory cytokines synthesis by TLR4-Nf-κB pathway. Monocytes (transform later into macrophage) and T-lymphocytes are attracted to the infected site and promote further pro-inflammation events, resulting in cytokine storm damage to the lung and other organs in the body.TLR4: Toll like receptor 4; Myd88: Myeloid differentiation primary response 88; IL-1β: Interleukin 1 beta; IL-18: Interleukin 18; DAMPs: Death- associated molecular pattern; PAMPs: Pathogen-associated molecular pattern; NLRP3: Nucleotide-binding domain (NOD)-like receptor protein 3; ASC: Apoptosis-associated speck-like protein containing a CARD; IL-6: Interleukin 6; IL-2: Interleukin 2; TNFα: Tumor necrosis factor alpha; STAT: Signal transducer and activator of transcription; JAK: Janus kinase.
